Reactions and enzymes of one metabolic pathway
- UDP-N-acetylglucosamine-undecaprenyl-phosphate N-acetylglucosaminephosphotransferase (EC 2.7.8.33) [Escherichia coli K-12 wecA; Bacillus subtilis subsp. subtilis str. 168 tagO]: UDP-N-acetyl-alpha-D-glucosamine + ditrans,octacis-undecaprenyl phosphate = UMP + N-acetyl-alpha-D-glucosaminyl-diphospho-ditrans,octacis-undecaprenol
   note: natural substrates
   ids: KEGG R08856; MetaCyc GLCNACPTRANS-RXN; BRENDA BR49478
-  (EC 2.4.1): UDP-N-acetyl-beta-L-fucosamine + alpha-D-GlcNAc-PP-Und = alpha-L-FucNAc-(1rarr3)-alpha-D-GlcNAc-PP-Und + UDP + H+
   note: natural substrates
   ids: MetaCyc RXN-22070
-  (EC 2.4.1): UDP-N-acetyl-beta-L-fucosamine + alpha-L-FucNAc-(1rarr3)-alpha-D-GlcNAc-PP-Und = alpha-L-FucNAc-(1rarr3)-alpha-L-FucNAc-(1rarr3)-alpha-D-GlcNAc-PP-Und + UDP + H+
   note: natural substrates
   ids: MetaCyc RXN-22225
-  (EC 2.4.1): dTDP-beta-L-rhamnose + alpha-L-FucNAc-(1rarr3)-alpha-L-FucNAc-(1rarr3)-alpha-D-GlcNAc-PP-Und = dTDP + alpha-L-Rha-(1rarr3)-alpha-L-FucNAc-(1rarr3)-alpha-L-FucNAc-(1rarr3)-alpha-D-GlcNAc-PP-Und + H+
   note: natural substrates
   ids: MetaCyc RXN-22226
- no enzyme assigned: alpha-L-Rha-(1rarr3)-alpha-L-FucNAc-(1rarr3)-alpha-L-FucNAc-(1rarr3)-alpha-D-GlcNAc-PP-Und + H+ = alpha-L-Rha-(1rarr3)-alpha-L-FucNAc-(1rarr3)-alpha-L-FucNAc-(1rarr3)-alpha-D-GlcNAc-PP-Und + H+
   note: natural substrates
   ids: MetaCyc RXN-22227
-  (EC 2.4.99): alpha-L-Rha-(1rarr3)-alpha-L-FucNAc-(1rarr3)-alpha-L-FucNAc-(1rarr3)-alpha-D-GlcNAc-PP-Und = Escherichia coli serotype O:177 O antigen + di-trans,octa-cis-undecaprenyl diphosphate + H+
   note: natural substrates, protein
   ids: MetaCyc RXN-22228
Gene names in square brackets are Swiss-Prot proteins with that EC number.

Pathway: Escherichia coli serotype O:177 O antigen biosynthesis (MetaCyc pathway; reactions matched in BKMS-react)